1-dotriacontanol (cpd24931) in ModelSEED biochemistry

formula C32H66O, charge 0, mass 466.0; SMILES CCCCCCCCCCCCCCCCCCCCCCCCCCCCCCCCO; InChIKey QOEHNLSDMADWEF-UHFFFAOYSA-N

Synonyms: dotriacontanol; n-dotriacontanol

MetaCyc CPD-7868

Consumed in:
- NADP + 1-dotriacontanol <=> NADPH + H+ + dotriacontanal (rxn36101, EC 1.1.1.71)
- NAD + 1-dotriacontanol <=> NADH + H+ + dotriacontanal (rxn36102, EC 1.1.1.71)
- O2 + 1-dotriacontanol => H2O2 + dotriacontanal (rxn37770)